Organism: Mus musculus

Receptors in cell-cell communication lists:
1. Cd70 (CD70 antigen): listed by Baccin 2020, OmniPath ligrecextra; most lists have ligand and receptor the other way round; membrane ligand; curators' verdict: not expressed; PMID 7479974, 8580829, 8120384, 8186199, 15723067, 9767422, 34419446, 9862673, 21917027, 33961781

Ligand: Cd27
Protein name: CD27 antigen